fadJI fatty acid oxidation complex, anaerobic conditions
Organism: Escherichia coli K-12
Complex Portal accession: CPX-3966
Also called: yfcYX complex
Assembly: Heterotetramer

Catalyzes the oxidiation of fatty acids under anaerobic conditions using a terminal respiratory electron acceptor such as nitrate. The beta-oxidation pathway acts in a cyclic fashion, in which each cycle results in shortening the input acyl-CoA by two carbon atoms to give acetyl-CoA. Produces acetyl-CoA molecules enter the citric acid cycle (Krebs cycle) to be oxidized for energy production. This complex has multiple enzymatic activities including hydration, oxidation and thiolytic cleavage functions and is capable of oxidising fatty acids such as octanoate and decanoate, that cannot be used by Escherichia coli under aerobic conditions. The complex may be partially functional redundant with FadBA (CPX-3964) and be active under aerobic conditions, increasing the efficiency of beta-oxidation under these circumstances by favouring substrates of different chain length.

Gene Ontology: long-chain-3-hydroxyacyl-CoA dehydrogenase activity (GO:0016509); acetyl-CoA C-acyltransferase activity (GO:0003988); enoyl-CoA hydratase activity (GO:0004300); 3-hydroxybutyryl-CoA epimerase activity (GO:0008692); NAD binding (GO:0051287); fatty acid beta-oxidation multienzyme complex (GO:0036125); fatty acid beta-oxidation (GO:0006635)

Components:
- fadI (3-ketoacyl-CoA thiolase FadI, UniProt P76503), 2 copies
- fadJ (Fatty acid oxidation complex subunit alpha, UniProt P77399), 2 copies

EC: 2.3.1.16, 4.2.1.17, 5.1.2.3, 1.1.1.35
Rhea reactions: RHEA:21760, RHEA:22432, RHEA:20724, RHEA:16105, RHEA:21564
PDB structures: 8bnu
Evidence: physical interaction evidence used in manual assertion (ECO:0000353); emdb:EMD-16135
References: PMID 37192613, PMID 12535077